MNXR185464: reaction in the MetaNetX namespace

Reaction: O-acetyl-L-homoserine + serinol = 2 H(+) + acetate + Dihydrorhizobitoxine
Mass and charge balanced.
Compounds:
- O-acetyl-L-homoserine (MNXM1371312; chebi:57716), C6H11NO4, charge 0, SMILES CC(=O)OCC[C@H]([NH3+])C(=O)[O-]
- serinol (MNXM21729; chebi:194490), C3H10NO2, charge 1, SMILES [NH3+]C(CO)CO
- H(+) (MNXM1; mnx:PROTON), H, charge 1, SMILES [H+]
- acetate (MNXM26; chebi:30089), C2H3O2, charge -1, SMILES CC(=O)[O-]
- Dihydrorhizobitoxine (MNXM814698; keggC:C21888), C7H16N2O4, charge 0, SMILES N[C@H](CO)COCC[C@H](N)C(=O)O
EC numbers: 2.5.1.M12

The same reaction in each source database:
- MetaCyc RXN-18801: serinol + O-acetyl-L-homoserine => dihydrorhizobitoxine + acetate + H+
- ModelSEED rxn43976: O-Acetyl-L-homoserine + 2-amino-1,3-propanediol = Acetate + H+ + (2S)-2-amino-4-[(2R)-2-amino-3-hydroxypropoxy]butanoate
